hp26695 (BioModels MODEL2404260001): Tryptophan metabolism
Organism: an unnamed organism
1 reaction and 1 gene.
The model assigns no subsystems; reactions are grouped by the KEGG pathway of their KEGG reaction, so a group may be only a fragment of its pathway.

1. Acetyl-CoA C-acetyltransferase, EC 2.3.1.9
   2 Acetyl-CoA ⇌ Acetoacetyl-CoA + CoA  (cytosol)
   Genes: HP0690
   KEGG R00238